yxcE to yxcD operon
Bacillus subtilis 168, SubtiWiki

Genes in order:
1. yxcE (BSU_39790): unknown
2. yxcD (BSU_39800): unknown
